HSPA1A (Homo sapiens): relations recorded in Comparative Toxicogenomics Database (part 2 of 2)
This database curates links between chemicals and genes. Its gene-to-gene pairs are inferred by rule, often only because both genes are linked to the same chemical, so the cited papers may not show a direct effect.

HSPA1A changes the state of TAP2 [PMID 25435355, 31730894]; TARDBP [PMID 28476168, 31730894]; TAS2R4 [PMID 25435355, 31730894]; TASL [PMID 25435355, 31730894]; TBC1D2 [PMID 25435355, 31730894]; TBC1D28 [PMID 25435355, 31730894]; TCP11L1 [PMID 25435355, 31730894]; TFF1 [PMID 16972788, 31730894]; THEMIS [PMID 25435355, 31730894]; THSD7A [PMID 25435355, 31730894]; TK1 [PMID 26091049, 31730894, 32087850]; TLR9 [PMID 25435355, 31730894]; TMC1 [PMID 25435355, 31730894]; TMC8 [PMID 25435355, 31730894]; TMEM117 [PMID 25435355, 31730894]; TMEM131 [PMID 25435355, 31730894]; TMEM143 [PMID 25435355, 31730894]; TMEM151A [PMID 25435355, 31730894]; TMEM259 [PMID 25435355, 31730894]; TMEM68 [PMID 25435355, 31730894]; TMEM92 [PMID 25435355, 31730894]; TNF [PMID 15792794, 17092623, 21447443, 25435355, 31730894, 31748929]; TNFRSF11A [PMID 25435355, 31730894]; TNFRSF8 [PMID 25435355, 31730894]; TNKS2 [PMID 25435355, 31730894].
HSPA1A changes the state of TNN [PMID 25435355, 31730894]; TOR1AIP2 [PMID 25435355, 31730894]; TP53 [PMID 9314051, 12807757, 15625077, 20624995, 22044530, 22319594 and 2 more]; TP73 [PMID 20624995, 31730894]; TPO [PMID 25435355, 31730894]; TRABD2A [PMID 25435355, 31730894]; TRAM1 [PMID 25435355, 31730894]; TRDMT1 [PMID 25435355, 31730894]; TRIM15 [PMID 25435355, 31730894]; TRMT6 [PMID 25435355, 31730894]; TRPC5 [PMID 25435355, 31730894]; TRPV2 [PMID 25435355, 31730894]; TSPAN16 [PMID 25435355, 31730894]; TSPOAP1 [PMID 25435355, 31730894]; TTN [PMID 25435355, 31730894]; TUBGCP2 [PMID 25435355, 31730894]; TUT7 [PMID 25435355, 31730894]; TYSND1 [PMID 25435355, 31730894]; UBE4B [PMID 25435355, 31730894]; UBQLNL [PMID 25435355, 31730894]; UBR4 [PMID 25435355, 31730894]; UGT1A1 [PMID 21507987, 31730894]; UGT1A9 [PMID 21507987, 31730894]; UGT2B10 [PMID 25435355, 31730894]; UHRF1 [PMID 25435355, 31730894].
HSPA1A changes the state of UNC13C [PMID 25435355, 31730894]; UNC13D [PMID 25435355, 31730894]; UNC80 [PMID 25435355, 31730894]; UQCC4 [PMID 25435355, 31730894]; USF3 [PMID 25435355, 31730894]; USH1G [PMID 25435355, 31730894]; USP28 [PMID 25435355, 31730894]; USP38 [PMID 25435355, 31730894]; UTRN [PMID 25435355, 31730894]; VCAN [PMID 25435355, 31730894]; VDR [PMID 19244278, 22837390, 31730894]; VTN [PMID 25435355, 31730894]; VWF [PMID 25435355, 31730894]; WDR17 [PMID 25435355, 31730894]; WDR44 [PMID 25435355, 31730894]; WNT2 [PMID 25435355, 31730894]; XCR1 [PMID 25435355, 31730894]; ZAN [PMID 25435355, 31730894]; ZAP70 [PMID 25435355, 31730894]; ZBED4 [PMID 25435355, 31730894]; ZBTB34 [PMID 25435355, 31730894]; ZBTB38 [PMID 25435355, 31730894]; ZBTB40 [PMID 25435355, 31730894]; ZDHHC19 [PMID 25435355, 31730894]; ZFP42 [PMID 25435355, 31730894].
HSPA1A changes the state of ZKSCAN1 [PMID 25435355, 31730894]; ZNF181 [PMID 25435355, 31730894]; ZNF280C [PMID 25435355, 31730894]; ZNF329 [PMID 25435355, 31730894]; ZNF541 [PMID 25435355, 31730894]; ZNF563 [PMID 25435355, 31730894]; ZNF607 [PMID 25435355, 31730894]; ZNF653 [PMID 25435355, 31730894]; ZNF665 [PMID 25435355, 31730894]; ZNF683 [PMID 25435355, 31730894]; ZNF883 [PMID 25435355, 31730894]; ZSCAN5B [PMID 25435355, 31730894].
HSPA1A controls expression of BAX [PMID 20540935]; CASP3 [PMID 20540935]; CASP9 [PMID 20540935]; CCL2 [PMID 35550411]; CCNB1 [PMID 20540935]; CCND1 [PMID 15753396, 20540935]; CCNE1 [PMID 20540935]; CDH11 [PMID 19274078]; CDK2 [PMID 20540935]; CDK4 [PMID 20540935]; CTNNB1 [PMID 22493441]; CXCL5 [PMID 35550411]; EGFR [PMID 22493441]; GLI2 [PMID 30600586]; HSF1 [PMID 20090934]; IL1B [PMID 35550411]; STARD7 [PMID 19679347]; STAT3 [PMID 35550411].
HSPA1A controls production of benzo[a]pyrene [PMID 31730894].
HSPA1A has its expression controlled by G3BP1 [PMID 32406909]; GSK3B; HSF1 [PMID 20090934, 22496356]; INS [PMID 28628672]; NFE2L2 [PMID 30309986]; NOG [PMID 27188386]; NQO1 [PMID 21034357]; RGS2 [PMID 34170685]; TGFB1; TP53 [PMID 8418500, 16966095].
HSPA1A has its state changed by ABCB1 [PMID 17244614, 32946573]; ABCC2 [PMID 19675143, 29681089]; ABCG2 [PMID 16460681, 17244614, 37660740]; AGTR1 [PMID 19675143, 26599707]; AKR1C3 [PMID 17513788, 21910479]; AKR7A2 [PMID 17513788, 21910479]; ALAD [PMID 17244614, 25728017]; ALB [PMID 11961005, 17513788]; ALDH2 [PMID 18232660, 25263579]; ALOX5 [PMID 10698703, 17513788]; AOC3 [PMID 16081681, 17513788]; APP [PMID 12192006, 17513788, 17964426, 18232660, 19675143, 24276282 and 1 more]; AQP7 [PMID 11972053, 32406909]; AQP9 [PMID 11972053, 19341753, 32406909]; AS3MT [PMID 28537708, 32406909]; ATP7A [PMID 17513788, 29058724]; BGN [PMID 18232660, 35234341]; BICD1 [PMID 19675143, 31846791]; CA1 [PMID 16460681, 17244614, 23720494]; CAT [PMID 7491977, 9825118, 11297530, 11641398, 17513788, 18930813 and 9 more]; CDH13 [PMID 19675143, 30476760]; CP [PMID 12572680, 18232660]; CSF2 [PMID 17513788, 37871686]; CTSL [PMID 23968587, 32406909]; CYP1A1 [PMID 17513788, 19675143, 25061110, 29627601, 29681089].
HSPA1A has its state changed by CYP1A2 [PMID 17513788, 19675143, 25061110, 29681089]; CYP2B6 [PMID 19675143, 29681089]; CYP2C19 [PMID 19675143, 29681089]; CYP2C9 [PMID 17513788, 25061110]; CYP2D6 [PMID 17513788, 19675143, 25061110, 29681089]; CYP2E1 [PMID 17513788, 25061110]; CYP3A4 [PMID 17513788, 25061110]; CYP4A11 [PMID 17513788, 25061110]; DCXR [PMID 17513788, 28595002]; EGF [PMID 1502195, 16460681, 17244614]; ESR1 [PMID 16460681, 17244614, 31689473]; FLOT1 [PMID 22669515, 25895662]; FLOT2 [PMID 22669515, 25895662]; GCLC [PMID 16460681, 17244614, 19515364]; GCLM [PMID 17244614, 18560528, 21925580]; GEMIN4 [PMID 19675143]; GPX1 [PMID 8824885, 17513788]; GRB14 [PMID 19675143, 27281273]; GSS [PMID 17244614, 21967774]; GSTA1 [PMID 17244614, 19515364]; GSTM1 [PMID 17244614, 19515364, 25728017]; GSTO1 [PMID 16930657, 32406909]; GSTP1 [PMID 17244614, 18560528, 19515364, 19675143, 21967774, 22228263 and 2 more]; GSTT1 [PMID 17244614, 19515364, 21967774]; HSPA1B [PMID 16460681, 16513158, 17244614].
HSPA1A has its state changed by HTN3 [PMID 17513788, 18975018]; IAPP [PMID 17513788, 23793354]; IFNA1 [PMID 16005709, 16460681, 17244614]; IFNA13 [PMID 16005709, 16460681, 17244614]; IFNG [PMID 16460681, 17244614, 17513788, 19306086, 24518246]; IGF1 [PMID 17513788, 22843358]; IL13 [PMID 17513788, 24518246]; IL1A [PMID 1502195, 9278552, 16460681, 17244614]; IL1B [PMID 1502195, 10802230, 16460681, 17244614, 17513788]; IL1F10 [PMID 19675143, 31846791]; IL1RN [PMID 19675143, 31846791]; IL6 [PMID 16460681, 16513158, 17244614, 19675143, 20471814, 21333594 and 2 more]; INS [PMID 17513788, 22031853]; KCNQ1 [PMID 19675143, 27281273]; LEP [PMID 10965932, 16460681, 17244614]; MCOLN1 [PMID 16460681, 17244614, 20864526]; MIR149 [PMID 19675143, 34331613]; MIR182 [PMID 16460681, 17244614, 22045813]; MIR183 [PMID 16460681, 17244614, 22045813]; MIR96 [PMID 16460681, 17244614, 22045813]; MT1A [PMID 16460681, 17244614, 19515364, 22233731, 22995156]; MT1M [PMID 17244614, 22233731]; MT2A [PMID 16460681, 17244614, 20303360, 21328412, 22233731]; MT4 [PMID 17244614, 19515364]; NAT2 [PMID 19675143, 29681089].
HSPA1A has its state changed by NBDY [PMID 16460681, 17244614, 23720494]; NGB [PMID 16460681, 17244614, 19154338]; NQO1 [PMID 9343371, 15044633, 17513788]; OGA; OTUB1 [PMID 18232660, 35234341]; PNP [PMID 12928150, 19248796, 32406909]; POR [PMID 17513788, 20561902, 21215309, 25061110, 27558805, 29058724]; PPCDC [PMID 16460681, 17244614, 23720494]; PRDX1 [PMID 17513788]; PRKAA2 [PMID 19675143, 29753072]; PRKCD [PMID 17513788, 25523949]; PRNP [PMID 17112476, 17513788]; PSEN1 [PMID 16460681, 17244614, 19675143, 21239495, 33971107]; PTPRD [PMID 19675143, 27281273]; SELENOP [PMID 17244614, 21967774]; SIRT6 [PMID 17513788, 36356655]; SLC11A2 [PMID 12388109, 16460681, 17244614, 19306086, 22562489, 25772431 and 1 more]; SLC22A8 [PMID 17244614, 32946573]; SLC30A1 [PMID 16460681, 17244614, 18615482]; SLC30A2 [PMID 16460681, 17065149, 17126599, 17244614, 17349999, 19494234 and 1 more]; SLC30A3 [PMID 16460681, 17244614, 17349999]; SLC30A5 [PMID 16460681, 17234632, 17244614]; SLC30A8 [PMID 16460681, 16984975, 17244614]; SLC39A1 [PMID 11301334, 12888280, 14525987, 15322118, 16460681, 17126599 and 2 more]; SLC39A14 [PMID 16460681, 17244614, 28904291].
HSPA1A has its state changed by SLC39A4 [PMID 12801924, 14709598, 15322118, 16460681, 17126599, 17202136 and 1 more]; SLC39A6 [PMID 12839489, 16460681, 17126599, 17244614, 18272141]; SLC39A8 [PMID 16460681, 17244614, 18390834, 22345571, 26102734, 34822840]; SLC3A2 [PMID 17244614, 28786956]; SLC45A4 [PMID 17513788, 29058724]; SLC47A1 [PMID 16460681, 17244614, 27871888]; SLC47A2 [PMID 16460681, 17244614, 27871888]; SLC7A11 [PMID 18232660, 35234341]; SLCO1B1 [PMID 16479312, 19675143, 29681089, 32406909]; SLCO1B3 [PMID 19675143, 29681089]; SNCA [PMID 17513788]; SOD1 [PMID 8824885, 17513788]; SOD2 [PMID 10464329, 11297530, 12538496, 16162655, 16910777, 17513788 and 7 more]; TAB2 [PMID 19675143]; TNF [PMID 7532385, 7534305, 9374527, 10802230, 12723939, 16460681 and 7 more]; TRPM7 [PMID 16460681, 17244614, 30770447, 32080757]; TRPV1 [PMID 19675143, 26599707]; TRPV5 [PMID 16460681, 17244614, 23968883]; TRPV6 [PMID 16460681, 17244614, 21146870, 23968883]; UBE2E2 [PMID 19675143, 27281273]; VDR [PMID 17244614, 25728017]; VEGFA [PMID 17513788, 31162603]; VPS26A [PMID 19675143, 27281273]; XPC [PMID 19675143, 26655675].
HSPA1A is affected by (+)-catechin [PMID 35883890]; (-)-gambogic acid [PMID 19433130]; 1-chloro-2,4-dinitrobenzene [PMID 29267982]; 1-fluoro-2,4-dinitrobenzene [PMID 23999411]; 17alpha-ethynylestradiol [PMID 26865667]; 17beta-estradiol [PMID 19484750, 20106945, 36460128]; 2,3,7,8-tetrachlorodibenzodioxine [PMID 17035482, 20106945, 29704546, 33387578]; 2,6-dichloroindophenol [PMID 21034357]; 2-amino-14,16-dimethyloctadecan-3-ol [PMID 32044396]; 2-hydroxyethyl methacrylate [PMID 30497689]; 2-methylcholine [PMID 21179406]; 3-isobutyl-1-methyl-7H-xanthine [PMID 28628672]; 4-hydroxynon-2-enal; 4-phenylbutyric acid [PMID 14583596]; 6-bromoindirubin-3'-oxime [PMID 17991738, 18624906, 22975441]; 8-Br-cAMP [PMID 22079614]; Aroclor 1254 [PMID 17851650]; Arsenic [PMID 32525701]; Arsenic Trioxide [PMID 12749819, 14610070, 18081892, 19364129, 19417148, 20458559 and 2 more]; Aurin [PMID 25477506]; BKM120 [PMID 36139627]; CH-223191 [PMID 29704546, 34424684]; Copper [PMID 17244614, 19122148, 24690739, 25167922]; D-penicillamine [PMID 22843330]; DDE [PMID 25386960].
HSPA1A is affected by Delta(9)-tetrahydrocannabinol [PMID 16039398]; Glyphosate [PMID 31295307, 36625791]; Gold [PMID 28433809]; KT 5823 [PMID 12534346]; L-ascorbic acid [PMID 17639512]; LY294002 [PMID 15753396, 30600586]; Lactic Acid [PMID 30851411]; Licochalcone B [PMID 33647349]; Lithium [PMID 10998351, 14534419, 16288908, 17921520, 18619545, 19621015 and 2 more]; Mercury [PMID 17244614]; N(alpha)-methyl-L-tryptophan [PMID 31054353]; N-acetyl-L-cysteine [PMID 12231548, 16324719, 18723479, 33930485]; N-nitrosodiethylamine [PMID 8917683]; Pachymic acid [PMID 35524978]; Protolichesterinic acid [PMID 22063921]; Resveratrol [PMID 17868649, 18089832, 19620254, 19665018, 20090934]; Ro 31-8220 [PMID 10998351]; SB 203580 [PMID 10998351]; SB 415286; Selenium [PMID 19244175, 19652462]; Silver [PMID 16460681, 17244614, 26014281, 27131904, 27180073, 27211842 and 1 more]; TDZD-8 [PMID 15950778, 22785175, 23085120, 24824809]; Tungsten carbide [PMID 18078969, 23052192]; U0126 [PMID 20090934]; Vicanicin [PMID 22063921].
HSPA1A is affected by Vitamin E [PMID 19244175]; Zinc deficiency [PMID 15159208, 16460681, 16870260, 17244614, 18593933]; acetylsalicylic acid [PMID 15456535, 19966835]; acrylamide [PMID 32763439]; aflatoxin B1 [PMID 34089297]; alsterpaullone [PMID 12534346, 16055726]; aminoglutethimide [PMID 26102013]; amphotericin B [PMID 28534445]; antimonite [PMID 32076005]; antimycin A [PMID 33512557]; arsenite(3-) [PMID 15894712, 16132727, 32406909]; azadiradione [PMID 30309986]; benzene [PMID 15929907, 19162166]; benzene-1,2,4-triol [PMID 17572062]; benzo[a]pyrene [PMID 15894712, 18495319, 20106945, 21569818, 22316170, 22367790 and 2 more]; bifenthrin [PMID 16271832]; bisphenol A [PMID 28628672, 30352284, 30903817]; bisphenol F [PMID 28628672]; bortezomib [PMID 17895889, 23874968, 24085292]; bromobenzene [PMID 8917683]; cadmium atom [PMID 8917683, 11985888, 16460681, 16729991, 17244614, 21172416 and 5 more]; cadmium dichloride [PMID 11985888, 12085988, 12160620, 15033544, 15734587, 16729991 and 7 more]; cadmium sulfate [PMID 16460681, 17244614, 21783983]; cannabidiol [PMID 26504004, 31518892]; carbamazepine [PMID 25979313].
HSPA1A is affected by carbonyl cyanide p-trifluoromethoxyphenylhydrazone [PMID 16039398]; celastrol [PMID 17010675, 25477506, 25903958]; cerium trichloride [PMID 28954213]; chloromethylisothiazolinone [PMID 29267982]; chloropicrin [PMID 26352163]; chlorpyrifos [PMID 33930485, 34424684]; cisplatin [PMID 18172885, 19561079, 21858171, 22023808, 27392435]; cobalt atom [PMID 18078969, 23052192]; cobalt dichloride [PMID 17553155, 19320972, 19376846, 21139344, 24386269]; copper(II) chloride [PMID 20945374]; copper(II) oxide [PMID 25470785, 32285662]; copper(II) sulfate [PMID 16283523, 16730829, 17244614, 19549813]; crocidolite asbestos [PMID 18687144, 25351596]; crotonaldehyde [PMID 20471460]; curcumin [PMID 23555722]; cyclophosphamide [PMID 8917683]; cyclosporin A [PMID 20106945, 27989131]; cyfluthrin [PMID 31330490]; cylindrospermopsin [PMID 27494769]; desferrioxamine B [PMID 19515424]; dexamethasone [PMID 28628672]; dibenzo[a,l]pyrene [PMID 18495319]; dicrotophos [PMID 28302478]; dihydroxyacetone [PMID 32506039]; dioxygen [PMID 22535156, 26516004, 35883890].
HSPA1A is affected by diquat [PMID 21172416]; disulfiram [PMID 24690739]; dorsomorphin [PMID 19620254, 27188386]; elesclomol [PMID 18723479]; enzyme inhibitor [PMID 23301498]; ethanol [PMID 26014148]; fenbuconazole [PMID 15942997]; ferric ammonium citrate [PMID 19515424]; flavone [PMID 14750173]; fluoride salt [PMID 19652462]; formaldehyde [PMID 20655997, 22367790, 23649840, 27664576, 30600586]; formetanate [PMID 16271832]; gedunin [PMID 17010675]; gefitinib [PMID 33132241]; geldanamycin [PMID 11448926, 19723345, 25477506]; genistein [PMID 24967385, 26865667]; hexachlorocyclohexane [PMID 12919956]; hydrogen peroxide [PMID 12414654, 17513788, 20044591, 30309986, 34581912]; hypochlorous acid [PMID 12231548]; ibuprofen [PMID 16239242]; imidazopyrazole [PMID 30388846]; indirubin-3'-monoxime [PMID 12534346]; indometacin [PMID 16239242, 28628672]; iron dichloride [PMID 35984750]; kenpaullone [PMID 12534346, 18624906, 21111724, 22975441].
HSPA1A is affected by leflunomide [PMID 28988120]; lipopolysaccharide [PMID 19675143, 22777745]; lithium chloride [PMID 15247282, 15364539, 15585669, 16055726, 17210701, 17250809 and 20 more]; magnesium atom [PMID 10998351]; melatonin [PMID 31330490]; menadione [PMID 12414654, 20044591]; mercury dichloride [PMID 16324719, 16507785, 17244614]; methomyl [PMID 16271832]; methyl methanesulfonate [PMID 23649840]; methylarsonous acid [PMID 24625837]; methylisothiazolinone [PMID 31629900]; methylmercury chloride [PMID 20061341, 28001369]; methylmercury compound [PMID 22129749]; motexafin gadolinium [PMID 16357179]; naphthoquinone [PMID 23811387]; nickel dichloride [PMID 17312168, 21837363]; nickel sulfate [PMID 18651567]; nimesulide [PMID 16331303]; ochratoxin A [PMID 16857307, 17316727, 19051279, 19367635]; oligomycin [PMID 32368861]; organometallic compound [PMID 17210701]; organoselenium compound [PMID 25167922]; p-chloromercuribenzoic acid [PMID 27188386]; paracetamol [PMID 11743745, 17202762, 17522070, 18246545, 19784758, 25704631 and 2 more]; paraquat [PMID 20883675].
HSPA1A is affected by pentachlorophenol [PMID 35550411]; phenobarbital [PMID 19159669]; phloretin [PMID 16968061]; pirimicarb [PMID 16271832]; piroxicam [PMID 21858171]; poly(ethylene imine) [PMID 28433809]; potassium dichromate [PMID 18332044]; pyrene [PMID 22367790]; quartz [PMID 27917503]; quercetin [PMID 14750173, 16968061, 17234771, 17349211, 17639512, 21632981]; quinolin-8-ol [PMID 16239242]; radicicol [PMID 11448926]; raloxifene hydrochloride [PMID 14699072]; reactive oxygen species [PMID 16324719]; resorcinol [PMID 22623647]; retinoid [PMID 28886987]; rotenone [PMID 36586010]; ruthenium atom [PMID 17210701]; ruthenium molecular entity [PMID 16858717, 17210701]; selenomethionine [PMID 16324719]; sertraline [PMID 24865413]; silicon dioxide [PMID 22300531, 25351596, 25895662, 27917503]; silver(1+) nitrate [PMID 16460681, 17244614, 27180073]; sirolimus [PMID 15753396]; sodium arsenite [PMID 1742734, 12016162, 12085988, 12388181, 12690470, 12760830 and 14 more].
HSPA1A is affected by sotorasib [PMID 36139627]; styrene [PMID 16705669]; tanespimycin [PMID 31370342]; teprenone [PMID 37307957]; tert-butyl hydroperoxide [PMID 12414654]; thimerosal [PMID 16870260]; thiosemicarbazone [PMID 19122148]; thiostrepton [PMID 22321511]; tideglusib [PMID 30965670]; trametinib [PMID 36139627]; troglitazone [PMID 19631733, 20540935]; urethane [PMID 28818685]; usnic acid [PMID 22777745]; valproic acid [PMID 19101580, 19136453, 21427059, 23179753, 27188386, 29154799]; wortmannin [PMID 20090934, 24085292]; zearalenone [PMID 19051279]; zinc acetate [PMID 16357179]; zinc dichloride [PMID 12085988, 16870260]; zinc molecular entity [PMID 24035972]; zinc oxide [PMID 21769377]; zinc pyrithione [PMID 19809895, 21424779]; zinc sulfate [PMID 16239242, 16460681, 16949620, 17244614].
HSPA1A is in a complex with G3BP1; HMGB1; HSF1.